GNG4: pathway-derived functional interactions
Reactome functional interaction network. Organism: Homo sapiens.

- GNG4 acts on [catalysis] ADCY2, ADCY5, ADCY6, CACNA1A, CACNA1B, CACNA1E, GARNL3, GRK2, GRK3, KCNJ3, KCNJ5, KCNJ6, KCNJ9, RAP1GAP.
- GNG4 is acted on by [catalysis] GCG, GCGR, GRK5, PDC.
- GNG4 is acted on by [expression control] HNF4A.
- GNG4 is functionally linked, without direction, to [same complex, shared input] ADORA3, ADRA2B, ADRA2C, ADRB1, ADRB2, ADRB3, BDKRB1, BDKRB2, CCL18, CCL20, CCL21, CCL26, CCL27, CHRM1, CHRM2, CHRM3, CHRM4, CHRM5, CX3CL1, DRD2, DRD4, GNAI1, GNAI2, GNAI3, GNAL, GNAO1, GNAQ, GNAT1, GRM1, GRM2, GRM3, GRM4, GRM5, GRM6, GRM7, GRM8, HRH2, HTR1A, HTR1B, HTR1D, HTR1E, HTR1F, HTR4, HTR5A, HTR6, HTR7, OPRD1, OPRK1, OPRL1, OPRM1, RHO, SSTR1, SSTR2, SSTR3, SSTR4, SSTR5.
- GNG4 is functionally linked, without direction, to [same complex] C5AR1, CCR1, CCR10, CCR4, CCR6, CCR7, CCR8, CXCR2, CXCR4, CXCR6, GNA11, GNA14, GNA15, GNAS, GNB1, GNB2, GNB3, GNB4, GNB5.
- GNG4 is inhibited by (-) [inhibition] GPSM2.